Caption: Wnt signaling and its role in colon cancer progression, macropinocytosis, and metabolic reprogramming. This figure compares the organization of the normal colon epithelium and the dysregulated colon cancer microenvironment, highlighting the impact of Wnt signaling on cellular processes. In the normal colon (left), Wnt signaling regulates key biological processes such as apoptosis, differentiation, and migration within the epithelial layer, contributing to homeostasis. The normal stem cell niche is tightly controlled, ensuring proper cellular turnover and balance. On the right, the colon cancer model illustrates the disruption of these processes, with enhanced proliferation, migration, and altered metabolic activity in cancerous cells. Wnt signaling in cancer cells is upregulated, promoting macropinocytosis (phorbol 12-myristate 13-acetate (PMA), RTK, Ras, DAG (diacylglycerol), HCQ at low concentration, LiCl, LiCl+HCQ)) and metabolic reprogramming to support tumor growth. Various compounds targeting Wnt signaling, macropinocytosis (EIPA, Amiloride, Ouabain, Genistein, IPA-3), lysosomes (HCQ at high concentration, Bafilomycin A1, VPS4-EQ (VPS4 ATPase-defective mutant), and hepatocyte growth factor-regulated tyrosine kinase substrate-morpholino oligomers (HRS-MO) are shown as therapeutic interventions that may alter cancer progression. The key shows the differentiation of normal cells (brown), stem cell niche (green), and colon cancer cells (pink and purple), reflecting the complex interplay of signaling pathways and metabolic alterations in cancer progression (Tejeda-Muñoz et al., 2024; Albrecht et al., 2020; Tejeda-Muñoz et al., 2022a; Colozza et al., 2020; Tejeda-Muñoz and De Robertis, 2022; Azbazdar et al., 2023; Tejeda-Muñoz et al., 2022b; Tejeda-Muñoz et al., 2022c; Azbazdar et al., 2024)
Paper: Targeting Wnt-driven metabolic adaptations in cancer: integrating glycolysis, glutaminolysis, IDO1-mediated immune evasion, and therapeutic delivery strategies. Eric Flores-Hernández, et al. Front Cell Dev Biol. 2025;13(NA). PMC12411565, F6
Pathway figure: Wnt signaling and its role in colon cancer progression, macropinocytosis, and metabolic reprogramming
